Organism: Homo sapiens (part 2 of 2)

Steps, following the curated links (steps without a link are placed after those that make their inputs), 39 in all:

(30) CHEK2 is recruited to DNA DSBs
DNA DNA DSBs:p-MRN:p-S1981,Ac-K3016-ATM:KAT5:K63PolyUb-K14,K16,p-S139-H2AFX,Me2K21-HIST1H4A-Nucleosome:p-5T-MDC1:p-S102-WHSC1:RNF8:Zn2+:SUMO1:p-T4827-HERC2:UBE2N:UBE2V2:RNF168:PIAS4:p-S25,S1778-TP53BP1:p-4S,2T-BRCA1-A complex + CHEK2 → DNA DNA DSBs:p-MRN:p-S1981,Ac-K3016-ATM:KAT5:K63PolyUb-K14,K16,p-S139-H2AFX,Me2K21-HIST1H4A-Nucleosome:p-5T-MDC1:p-S102-WHSC1:RNF8:Zn2+:SUMO1:p-T4827-HERC2:UBE2N:UBE2V2:RNF168:PIAS4:p-S25,S1778-TP53BP1:p-4S,2T-BRCA1-A complex:CHEK2
Takes place in: nucleoplasm
CHEK2 (CHK2, Cds1) is recruited to DNA double-strand breaks (DSBs) mainly through its interaction with TP53BP1 (53BP1) (Wang et al. 2002), but BRCA1 also contributes to CHEK2 recruitment (Wilson and Stern 2008).
Where:
  DNA DNA DSBs:p-MRN:p-S1981,Ac-K3016-ATM:KAT5:K63PolyUb-K14,K16,p-S139-H2AFX,Me2K21-HIST1H4A-Nucleosome:p-5T-MDC1:p-S102-WHSC1:RNF8:Zn2+:SUMO1:p-T4827-HERC2:UBE2N:UBE2V2:RNF168:PIAS4:p-S25,S1778-TP53BP1:p-4S,2T-BRCA1-A complex = complex of DNA DNA DSBs:p-MRN:p-S1981,Ac-K3016-ATM:KAT5:K63PolyUb-K14,K16,p-S139-H2AFX,Me2K21-HIST1H4A-Nucleosome:p-5T-MDC1:p-S102-WHSC1:RNF8:Zn2+:SUMO1:p-T4827-HERC2:UBE2N:UBE2V2:RNF168:PIAS4:p-S25,S1778-TP53BP1, p-4S,2T-BRCA1-A Complex
  DNA DNA DSBs:p-MRN:p-S1981,Ac-K3016-ATM:KAT5:K63PolyUb-K14,K16,p-S139-H2AFX,Me2K21-HIST1H4A-Nucleosome:p-5T-MDC1:p-S102-WHSC1:RNF8:Zn2+:SUMO1:p-T4827-HERC2:UBE2N:UBE2V2:RNF168:PIAS4:p-S25,S1778-TP53BP1 = complex of p-S25,S1778-TP53BP1, DNA DSBs:p-MRN:p-S1981,Ac-K3016-ATM:KAT5:K63PolyUb-K14,K16,p-S139-H2AFX,Me2K21-HIST1H4A-Nucleosome:p-5T-MDC1:p-S102-WHSC1:RNF8:Zn2+:SUMO1:p-T4827-HERC2:UBE2N:UBE2V2:RNF168:PIAS4
  p-S25,S1778-TP53BP1: with O-phospho-L-serine at 25, O-phospho-L-serine at 1778
  DNA DSBs:p-MRN:p-S1981,Ac-K3016-ATM:KAT5:K63PolyUb-K14,K16,p-S139-H2AFX,Me2K21-HIST1H4A-Nucleosome:p-5T-MDC1:p-S102-WHSC1:RNF8:Zn2+:SUMO1:p-T4827-HERC2:UBE2N:UBE2V2:RNF168:PIAS4 = complex of DNA DSBs:p-MRN:p-S1981,Ac-K3016-ATM:KAT5:K63PolyUb-K14,K16,p-S139-H2AFX,Me2K21-HIST1H4A-Nucleosome:p-5T-MDC1:p-S102-WHSC1, RNF8:Zn2+:SUMO1:p-T4827-HERC2:UBE2N:UBE2V2, PIAS4, RNF168
  DNA DSBs:p-MRN:p-S1981,Ac-K3016-ATM:KAT5:K63PolyUb-K14,K16,p-S139-H2AFX,Me2K21-HIST1H4A-Nucleosome:p-5T-MDC1:p-S102-WHSC1 = complex of p-S102-WHSC1 (NSD2), DNA DSBs:p-MRN:p-S1981,Ac-K3016-ATM:KAT5:K63PolyUb-K14,K16,p-S139-H2AFX,Me2K21-HIST1H4A-Nucleosome:p-5T-MDC1
  p-S102-WHSC1 (NSD2): with O-phospho-L-serine at 102
  DNA DSBs:p-MRN:p-S1981,Ac-K3016-ATM:KAT5:K63PolyUb-K14,K16,p-S139-H2AFX,Me2K21-HIST1H4A-Nucleosome:p-5T-MDC1 = complex of p-5T-MDC1 homodimer, DNA DSBs:p-MRN:p-S1981,Ac-K3016-ATM:KAT5:K63PolyUb-K14,K16,p-S139-H2AFX,Me2K21-HIST1H4A-Nucleosome
  p-5T-MDC1 homodimer = complex of 2 p-5T-MDC1
  p-5T-MDC1: with O-phospho-L-threonine at 4, O-phospho-L-threonine at 699, O-phospho-L-threonine at 719, O-phospho-L-threonine at 752, O-phospho-L-threonine at 765
  DNA DSBs:p-MRN:p-S1981,Ac-K3016-ATM:KAT5:K63PolyUb-K14,K16,p-S139-H2AFX,Me2K21-HIST1H4A-Nucleosome = complex of DNA DSB:p-MRN:p-S1981,Ac-K3016-ATM:KAT5, K63PolyUb:K14,K16,p-S139-H2AFX,Me2K21-HIST1H4A-Nucleosome
  DNA DSB:p-MRN:p-S1981,Ac-K3016-ATM:KAT5 = complex of KAT5, DNA DSBs:p-MRN, p-S1981,Ac-K3016-ATM
  DNA DSBs:p-MRN = complex of DNA double-strand break ends, p-MRN
  p-MRN = complex of MRE11A, p-S343-NBN, RAD50
  p-S343-NBN: with O-phospho-L-serine at 343
  p-S1981,Ac-K3016-ATM: with O-phospho-L-serine at 1981, N6-acetyl-L-lysine at 3016
  K63PolyUb:K14,K16,p-S139-H2AFX,Me2K21-HIST1H4A-Nucleosome = complex of 2 Me2K21-HIST1H4 (H4C1), 2 Histone H2B, 2 HIST3H3 (H3-4), 2 Ub,gamma-H2AX
  Me2K21-HIST1H4 (H4C1): with N6,N6-dimethyl-L-lysine at 21
  Histone H2B = any of HIST1H2BK, HIST3H2BB, HIST1H2BA (H2BC1), HIST1H2BC (H2BC4), HIST1H2BD (H2BC5), HIST1H2BL, HIST1H2BN, HIST1H2BM, HIST1H2BB (H2BC3), HIST1H2BH (H2BC9), HIST1H2BO, HIST2H2BE, HIST1H2BJ, H2BFS (H2BC12L)
  Ub,gamma-H2AX: with O-phospho-L-serine at 140, ubiquitinylated lysine at 14, ubiquitinylated lysine at 16
  RNF8:Zn2+:SUMO1:p-T4827-HERC2:UBE2N:UBE2V2 = complex of RNF8:Zn2+:SUMO1:p-T4827-HERC2, UBC13:MMS2
  RNF8:Zn2+:SUMO1:p-T4827-HERC2 = complex of RNF8:Zn2+, p-T4827,SUMO1-HERC2
  RNF8:Zn2+ = complex of 2 Zn2+, 2 RNF8
  p-T4827,SUMO1-HERC2: with sumoylated lysine, O-phospho-L-threonine at 4827
  UBC13:MMS2 = complex of UBE2N(1-152), UBE2V2
  p-4S,2T-BRCA1-A Complex = complex of BRCC3, UIMC1, p-S1387,S1423,S1457,S1524-BRCA1:p-T714,T734-BARD1, p-S406-ABRA1 (ABRAXAS1), BRE (BABAM2), BABAM1
  p-S1387,S1423,S1457,S1524-BRCA1:p-T714,T734-BARD1 = any of K6PolyUb,p-5S-BRCA1:K6PolyUb,p-2T-BARD1, p-S1387,S1423,S1457,S1524-BRCA1:p-T714,T734-BARD1
  K6PolyUb,p-5S-BRCA1:K6PolyUb,p-2T-BARD1 = complex of K6PolyUb,p-T714,T734-BARD1, K6PolyUb,p-S1387,S1423,S1457,S1524-BRCA1
  K6PolyUb,p-T714,T734-BARD1: with ubiquitinylated lysine, O-phospho-L-threonine at 714, O-phospho-L-threonine at 734
  K6PolyUb,p-S1387,S1423,S1457,S1524-BRCA1: with ubiquitinylated lysine, O-phospho-L-serine at 1387, O-phospho-L-serine at 1423, O-phospho-L-serine at 1457, O-phospho-L-serine at 1524
  p-S406-ABRA1 (ABRAXAS1): with O-phospho-L-serine at 406
  DNA DNA DSBs:p-MRN:p-S1981,Ac-K3016-ATM:KAT5:K63PolyUb-K14,K16,p-S139-H2AFX,Me2K21-HIST1H4A-Nucleosome:p-5T-MDC1:p-S102-WHSC1:RNF8:Zn2+:SUMO1:p-T4827-HERC2:UBE2N:UBE2V2:RNF168:PIAS4:p-S25,S1778-TP53BP1:p-4S,2T-BRCA1-A complex:CHEK2 = complex of DNA DNA DSBs:p-MRN:p-S1981,Ac-K3016-ATM:KAT5:K63PolyUb-K14,K16,p-S139-H2AFX,Me2K21-HIST1H4A-Nucleosome:p-5T-MDC1:p-S102-WHSC1:RNF8:Zn2+:SUMO1:p-T4827-HERC2:UBE2N:UBE2V2:RNF168:PIAS4:p-S25,S1778-TP53BP1:p-4S,2T-BRCA1-A complex, CHEK2
PMID: 12364621, 19001859
Leads to: step 31

(31) Phosphorylation and activation of CHEK2 by ATM
DNA DNA DSBs:p-MRN:p-S1981,Ac-K3016-ATM:KAT5:K63PolyUb-K14,K16,p-S139-H2AFX,Me2K21-HIST1H4A-Nucleosome:p-5T-MDC1:p-S102-WHSC1:RNF8:Zn2+:SUMO1:p-T4827-HERC2:UBE2N:UBE2V2:RNF168:PIAS4:p-S25,S1778-TP53BP1:p-4S,2T-BRCA1-A complex:CHEK2 + ATP → ADP + p-T68-CHEK2 + DNA DNA DSBs:p-MRN:p-S1981,Ac-K3016-ATM:KAT5:K63PolyUb-K14,K16,p-S139-H2AFX,Me2K21-HIST1H4A-Nucleosome:p-5T-MDC1:p-S102-WHSC1:RNF8:Zn2+:SUMO1:p-T4827-HERC2:UBE2N:UBE2V2:RNF168:PIAS4:p-S25,S1778-TP53BP1:p-4S,2T-BRCA1-A complex
Takes place in: nucleoplasm
Catalysed by: DNA DNA DSBs:p-MRN:p-S1981,Ac-K3016-ATM:KAT5:K63PolyUb-K14,K16,p-S139-H2AFX,Me2K21-HIST1H4A-Nucleosome:p-5T-MDC1:p-S102-WHSC1:RNF8:Zn2+:SUMO1:p-T4827-HERC2:UBE2N:UBE2V2:RNF168:PIAS4:p-S25,S1778-TP53BP1:p-4S,2T-BRCA1-A complex:CHEK2, protein serine/threonine kinase activity (active unit: p-S1981,Ac-K3016-ATM) (EC 2.7.11.-)
Activated ATM phosphorylates CHEK2 (CHK2, Cds1) on threonine residue T68 (Matsuoka et al. 2000, Melchionna et al. 2000). The presence of BRCA1 and TP53BP1 positively regulates ATM-mediated phosphorylation of CHEK2 (Wang et al. 2002, Foray et al. 2003). ATM-mediated phosphorylation causes formation of CHEK2 dimers and dissociation of CHEK2 from chromatin (Li and Stern 2005).
Where:
  p-T68-CHEK2: with O-phospho-L-threonine at 68
PMID: 12364621, 12773400, 11025670, 16150728, 10973490
Leads to: step 32
Leads on, in another pathway, to: Phosphorylation of CDC25A by CHEK2

(32) p-T68-CHEK2 dimerizes
2 p-T68-CHEK2 → p-T68-CHEK2 dimer
Takes place in: nucleoplasm
ATM-mediated phosphorylation of CHEK2 (CHK2, Cds1) on threonine residue T68 promotes formation of transitional CHEK2 homodimers primarily through intermolecular interactions of FHA domains and phospho-T68 residues of two CHEK2 protomers (Cai et al. 2009).
Where:
  p-T68-CHEK2 dimer = complex of 2 p-T68-CHEK2
PMID: 19782031
Leads to: step 33

(33) p-T68-CHEK2 autophosphorylates
p-T68-CHEK2 dimer + 3 ATP → 3 ADP + 2 p-S,3T-CHEK2
Takes place in: nucleoplasm
Catalysed by: p-T68-CHEK2 dimer, protein serine/threonine kinase activity (EC 2.7.11.-)
Upon dimerization, p-T68-CHEK2 protomers trans-autophosphorylate on serine residue S379 (Lovly et al. 2008) and threonine residues T383 and T387 (Lee et al. 2001). Autophosphorylation leads to dissociation of CHEK2 dimers into active CHEK2 monomers (Cai et al. 2009).
Where:
  p-S,3T-CHEK2: with O-phospho-L-threonine at 68, O-phospho-L-serine at 379, O-phospho-L-threonine at 383, O-phospho-L-threonine at 387
PMID: 11390408, 18644861, 19782031
Leads to: step 34
Leads on, in another pathway, to: Phosphorylation of MDM4 by CHEK2; Phosphorylation of CDC25A by CHEK2; CHEK2 phosphorylates TP53; Phosphorylation of Cdc25C at Ser216 by CHEK2

(34) CHEK2 phosphorylates BRCA1
DNA DNA DSBs:p-MRN:p-S1981,Ac-K3016-ATM:KAT5:K63PolyUb-K14,K16,p-S139-H2AFX,Me2K21-HIST1H4A-Nucleosome:p-5T-MDC1:p-S102-WHSC1:RNF8:Zn2+:SUMO1:p-T4827-HERC2:UBE2N:UBE2V2:RNF168:PIAS4:p-S25,S1778-TP53BP1:p-4S,2T-BRCA1-A complex + ATP → ADP + DNA DNA DSBs:p-MRN:p-S1981,Ac-K3016-ATM:KAT5:K63PolyUb-K14,K16,p-S139-H2AFX,Me2K21-HIST1H4A-Nucleosome:p-5T-MDC1:p-S102-WHSC1:RNF8:Zn2+:SUMO1:p-T4827-HERC2:UBE2N:UBE2V2:RNF168:PIAS4:p-S25,S1778-TP53BP1:p-5S,2T-BRCA1-A complex
Takes place in: nucleoplasm
Catalysed by: p-S,3T-CHEK2, protein serine/threonine kinase activity (EC 2.7.11.-)
Activated CHEK2 phosphorylates BRCA1 on serine residue S988 (Lee et al. 2000), but does not phosphorylate BARD1, the heterodimerization partner of BRCA1 (Kim et al. 2006).
Where:
  DNA DNA DSBs:p-MRN:p-S1981,Ac-K3016-ATM:KAT5:K63PolyUb-K14,K16,p-S139-H2AFX,Me2K21-HIST1H4A-Nucleosome:p-5T-MDC1:p-S102-WHSC1:RNF8:Zn2+:SUMO1:p-T4827-HERC2:UBE2N:UBE2V2:RNF168:PIAS4:p-S25,S1778-TP53BP1:p-5S,2T-BRCA1-A complex = complex of DNA DNA DSBs:p-MRN:p-S1981,Ac-K3016-ATM:KAT5:K63PolyUb-K14,K16,p-S139-H2AFX,Me2K21-HIST1H4A-Nucleosome:p-5T-MDC1:p-S102-WHSC1:RNF8:Zn2+:SUMO1:p-T4827-HERC2:UBE2N:UBE2V2:RNF168:PIAS4:p-S25,S1778-TP53BP1, p-5S,2T-BRCA1-A Complex
  p-5S,2T-BRCA1-A Complex = complex of BRCC3, UIMC1, p-S406-ABRA1 (ABRAXAS1), BRE (BABAM2), p-5S-BRCA1:p-2T-BARD1, BABAM1
  p-5S-BRCA1:p-2T-BARD1 = any of p-S988,S1387,S1423,S1457,S1524-BRCA1:p-T714,T734-BARD1, K6PolyUb,p-5S-BRCA1:K6PolyUb,p-2T-BARD1
  p-S988,S1387,S1423,S1457,S1524-BRCA1:p-T714,T734-BARD1 = complex of p-T714,T734-BARD1, p-5S-BRCA1
  p-T714,T734-BARD1: with O-phospho-L-threonine at 714, O-phospho-L-threonine at 734
  p-5S-BRCA1: with O-phospho-L-serine at 988, O-phospho-L-serine at 1387, O-phospho-L-serine at 1423, O-phospho-L-serine at 1457, O-phospho-L-serine at 1524
PMID: 10724175, 16651405
Leads on, in another pathway, to: RIF1 and PAX1IP bind TP53BP1 at DNA DSBs; PIAS4 SUMOylates MDC1

(35) UBXN1 binds BRCA1:BARD1 heterodimer
K6PolyUb-BRCA1:K6PolyUb-BARD1 + UBXN1 → UBXN1:K6PolyUb-BRCA1:K6PolyUb-BARD1
Takes place in: nucleoplasm
The UBXN1 polypeptide can bind to and suppress the E3 ligase activity of autoubiquitinated BRCA1/BARD1 heterodimers. UBXN1 recognizes autoubiquitinated heterodimers through a bipartite interaction in which its UBA domain binds the conjugated K6-linked polyubiquitin chains of BRCA1:BARD1 while its C-terminal region binds BRCA1:BARD1 in a ubiquitin-independent manner.
Where:
  K6PolyUb-BRCA1:K6PolyUb-BARD1 = complex of K6PolyUb-BARD1, K6PolyUb-BRCA1
  K6PolyUb-BARD1: with ubiquitinylated lysine
  K6PolyUb-BRCA1: with ubiquitinylated lysine
  UBXN1:K6PolyUb-BRCA1:K6PolyUb-BARD1 = complex of K6PolyUb-BRCA1:K6PolyUb-BARD1, UBXN1
PMID: 20351172

(36) BAP1 binds BRCA1:BARD1 heterodimer
BAP1 + BRCA1:BARD1 → BRCA1:BARD1:BAP1
Takes place in: nucleoplasm
BAP1 binds to the BRCA1:BARD1 complex mainly through interaction with BARD1, although BRCA1 enhances the interaction. Amino acid residues 182-365 of BAP1 bind to the RING domain of BARD1, but outside of the BRCA1-binding site in the BARD1 RING domain (Nishikawa et al. 2009).
Where:
  BRCA1:BARD1 = complex of BRCA1, BARD1
  BRCA1:BARD1:BAP1 = complex of BAP1, BRCA1:BARD1
PMID: 19117993
Leads to: step 37

(37) BAP1 disrupts the BRCA1:BARD1 heterodimer
BRCA1:BARD1:BAP1 → BRCA1 + BAP1:BARD1
Takes place in: nucleoplasm
Binding of BAP1 to the BRCA1:BARD1 heterodimer disrupts the BRCA1:BARD1 association and consequently inhibits its E3 ubiquitin ligase activity. Downregulation of BAP1 expression results in the hypersensitivity of cells to ionizing radiation and in retardation of S phase progression, suggesting that BAP1 coordinates the enzymatic activity of the BRCA1:BARD1 complex during DNA double strand break response and during cell cycle (Nishikawa et al. 2009). While BAP1 is a deubiquitinating enzyme and may deubiquitinate some BRCA1:BARD1 substrates, it does not deubiquitinate autoubiquitinated BRCA1 and BARD1 (Mallery et al. 2002, Nishikawa et al. 2009). A catalytically-inactive mutant of BAP1, BAP1 C91S, is still able to inhibit BRCA1:BARD1-mediated ubiquitination, implying that BAP1 primarily regulates the action of the BRCA1:BARD1 complex by disrupting it (Nishikawa et al. 2009).
Where:
  BAP1:BARD1 = complex of BAP1, BARD1
PMID: 19117993

(38) ATM phosphorylates TP53 at S15
TP53 Tetramer + 4 ATP → 4 ADP + p-S15-TP53 Tetramer
Takes place in: nucleoplasm
Catalysed by: p-S1981,Ac-K3016-ATM, protein serine/threonine kinase activity (EC 2.7.11.-)
In response to DNA double strand breaks, serine at position 15 of the TP53 (p53) tumor suppressor protein is rapidly phosphorylated by the ATM kinase. This serves to stabilize the p53 protein. A rise in the levels of the p53 protein induces the expression of p21 cyclin-dependent kinase inhibitor. This prevents the normal progression from G1 to S phase, thus providing a check on replication of damaged DNA (Banin et al. 1998, Canman et al. 1998, Khanna et al. 1998).
Where:
  TP53 Tetramer = complex of 4 TP53
  p-S15-TP53 Tetramer = complex of 4 p-S15-TP53
  p-S15-TP53: with O-phospho-L-serine at 15
PMID: 9733514, 9843217, 9733515
Follows, from another pathway: MRN activates ATM; MRN bound to shortened telomeres activates ATM; TP53 forms homotetramers
Leads on, in another pathway, to: PLK3 phosphorylates TP53; TP53 binds the CDKN1A promoter; CHEK1 phosphorylates TP53; CHEK2 phosphorylates TP53

(39) Activated ATM phosphorylates ABL1
ABL1 + ATP → ADP + p-S456-ABL1
Takes place in: nucleoplasm
Catalysed by: p-S1981,Ac-K3016-ATM, protein serine/threonine kinase activity (EC 2.7.11.-)
ATM, activated in response to DNA damage in the form of double-strand breaks, phosphorylates ABL1 (c-ABL) on serine residue S456, resulting in the activation of kinase activity of ABL1 (Baskaran et al. 1997).
Where:
  p-S456-ABL1: with O-phospho-L-serine at 456
PMID: 9168116
Follows, from another pathway: MRN activates ATM
Leads on, in another pathway, to: ABL1 phosphorylates YAP1; ABL1 phosphorylates RAD52

Members (60): ABL1, ABRAXAS1, APBB1, ATM, BABAM1, BABAM2, BAP1, BARD1, BAZ1B, BRCA1, BRCC3, CHEK2, EYA1, EYA2, EYA3, EYA4, H2AX, H2BC1, H2BC11, H2BC12, H2BC12L, H2BC13, H2BC14, H2BC15, H2BC17, H2BC21, H2BC26, H2BC3, H2BC4, H2BC5, H2BC9, H3-4, H4C1, HERC2, KAT5, KDM4A, KDM4B, MAPK8, MDC1, MRE11, NBN, NSD2, PIAS4, PPP5C, RAD50, RNF168, RNF8, RPS27A, SMARCA5, SUMO1, TP53, TP53BP1, UBA52, UBB, UBC, UBE2I, UBE2N, UBE2V2, UBXN1, UIMC1

Name of the pathway: Recruitment and ATM-mediated phosphorylation of repair and signaling proteins at DNA double strand breaks
Reactome R-HSA-5693565

Parent pathway: DNA Double Strand Break Response

Activated ATM phosphorylates a number of proteins involved in the DNA damage checkpoint and DNA repair (Thompson and Schild 2002, Ciccia and Elledge 2010), thereby triggering and coordinating accumulation of DNA DSB repair proteins in nuclear foci known as ionizing radiation-induced foci (IRIF). While IRIFs include chromatin regions kilobases away from the actual DSB site, this Reactome pathway represents simplified foci and events that happen proximal to the DNA DSB ends. In general, proteins localizing to the nuclear foci in response to ATM signaling are cooperatively retained at the DNA DSB site, forming a positive feedback loop and amplifying DNA damage response (Soutoglou and Misteli 2008).
Activated ATM phosphorylates the NBN (NBS1) subunit of the MRN complex (MRE11A:RAD50:NBN) (Gatei et al. 2000), as well as the nucleosome histone H2AFX (H2AX) on serine residue S139, producing gamma-H2AFX (gamma-H2AX) containing nucleosomes (Rogakou et al. 1998, Burma et al. 2001). H2AFX is phosphorylated on tyrosine 142 (Y142) under basal conditions (Xiao et al. 2009). After ATM-mediated phosphorylation of H2AFX on S139, tyrosine Y142 has to be dephosphorylated by EYA family phosphatases in order for the DNA repair to proceed and to avoid apoptosis induced by DNA DSBs (Cook et al. 2009). Gamma-H2AFX recruits MDC1 to DNA DSBs (Stucki et al. 2005). After ATM phosphorylates MDC1 (Liu et al. 2012), the MRN complex, gamma-H2AFX nucleosomes, and MDC1 serve as a core of the nuclear focus and a platform for the recruitment of other proteins involved in DNA damage signaling and repair (Lukas et al. 2004, Soutoglou and Misteli 2008).
RNF8 ubiquitin ligase binds phosphorylated MDC1 (Kolas et al. 2007) and, in cooperation with HERC2 and RNF168 (Bekker-Jensen et al. 2010, Campbell et al. 2012), ubiquitinates H2AFX (Mailand et al. 2007, Huen et al. 2007, Stewart et al. 2009, Doil et al. 2009) and histone demethylases KDM4A and KDM4B (Mallette et al. 2012).
Ubiquitinated gamma-H2AFX recruits UIMC1 (RAP80), promoting the assembly of the BRCA1-A complex at DNA DSBs. The BRCA1-A complex consists of RAP80, FAM175A (Abraxas), BRCA1:BARD1 heterodimer, BRCC3 (BRCC36), BRE (BRCC45) and BABAM1 (MERIT40, NBA1) (Wang et al. 2007, Wang and Elledge 2007)
Ubiquitin mediated degradation of KDM4A and KDM4B allows TP53BP1 (53BP1) to associate with histone H4 dimethylated on lysine K21 (H4K20Me2 mark) by WHSC1 at DNA DSB sites (Pei et al. 2011).
Once recruited to DNA DSBs, both BRCA1:BARD1 heterodimers and TP53BP1 are phosphorylated by ATM (Cortez et al. 1999, Gatei et al. 2000, Kim et al. 2006, Jowsey et al. 2007), which triggers recruitment and activation of CHEK2 (Chk2, Cds1) (Wang et al. 2002, Wilson and Stern 2008, Melchionna et al. 2000).
Depending on the cell cycle stage, BRCA1 and TP53BP1 competitively promote either homology directed repair (HDR) or nonhomologous end joining (NHEJ) of DNA DSBs. HDR through homologous recombination repair (HRR) or single strand annealing (SSA) is promoted by BRCA1 in association with RBBP8 (CtIP), while NHEJ is promoted by TP53BP1 in association with RIF1 (Escribano-Diaz et al. 2013).
PMID: 22373579, 14695167, 9488723, 18006705, 19001859, 16377563, 19203578, 17553757, 11571274, 18077395, 23333306, 12949583, 10866324, 10802669, 17525340, 12364621, 21293379, 18001824, 14532133, 20023648, 22589545, 15201865, 22234877, 18001825, 19234442, 19203579, 10550055, 16651405, 19092802, 11025670, 18483401